TPR (translocated promoter region, nuclear basket protein)
Homo sapiens, CollecTRI2

Regulator class: candidate transcription cofactor
Content: signed links from curated resources and from text mining of abstracts (ExTRI2); counts in brackets are statements of an increase or a decrease

Activated targets (11):
- AURKA (aurora kinase A): ExTRI2; PMID 25789545
- BMP2 (bone morphogenetic protein 2): ExTRI2; PMID 26823671
- BMP4 (bone morphogenetic protein 4): ExTRI2; PMID 26823671
- HSPA4 (heat shock protein family A (Hsp70) member 4): ExTRI2 (2 up, 0 down); PMID 17897941
- MBP (myelin basic protein): ExTRI2; PMID 18710937
- MET (MET proto-oncogene, receptor tyrosine kinase): ExTRI2; PMID 8289471
- MST1R (macrophage stimulating 1 receptor): ExTRI2; PMID 8943362
- MTOR (mechanistic target of rapamycin kinase): ExTRI2; PMID 32207633, 26244501
- PPP5C (protein phosphatase 5 catalytic subunit): ExTRI2 (3 up, 0 down); PMID 27840051
- SLTM (SAFB like transcription modulator): ExTRI2 (11 up, 0 down); PMID 3387099, 2300559, 2250912, 8917402, 1549355, 8289471, 2423252, 9121481 and 1 more
- ZHX2 (zinc fingers and homeoboxes 2): ExTRI2; PMID 3387099

Repressed targets (5):
- PTEN (phosphatase and tensin homolog): ExTRI2 (0 up, 4 down); PMID 26244501, 26368931
- FGF2 (fibroblast growth factor 2): ExTRI2; PMID 26823671
- CDKN1A (cyclin dependent kinase inhibitor 1A): ExTRI2 (0 up, 5 down); PMID 26244501, 23170199, 26368931
- PDGFB (platelet derived growth factor subunit B): ExTRI2; PMID 26823671
- TP53 (tumor protein p53): ExTRI2 (0 up, 4 down); PMID 26244501, 23170199

Targets with no sign in the literature, given a positive sign by the database's default rules (17):
- AGFG2 (ArfGAP with FG repeats 2): ExTRI2; PMID 30228202
- DAPK3 (death associated protein kinase 3): ExTRI2; PMID 15546961
- HSF1 (heat shock transcription factor 1): ExTRI2; PMID 32207633, 23170199
- MAD2L1 (mitotic arrest deficient 2 like 1): ExTRI2; PMID 24344181
- MATR3 (matrin 3): ExTRI2; PMID 34168151
- MEF2C (myocyte enhancer factor 2C): ExTRI2; PMID 34063931
- MXD1 (MAX dimerization protein 1): ExTRI2; PMID 24344181
- NR3C1 (nuclear receptor subfamily 3 group C member 1): ExTRI2; PMID 19375531
- NR3C2 (nuclear receptor subfamily 3 group C member 2): ExTRI2; PMID 20038533
- NTRK1 (neurotrophic receptor tyrosine kinase 1): ExTRI2; PMID 9172002
- PCBD2 (pterin-4 alpha-carbinolamine dehydratase 2): ExTRI2; PMID 15546961
- SMC1A (structural maintenance of chromosomes 1A): ExTRI2; PMID 15546961
- SNAPIN (SNAP associated protein): ExTRI2; PMID 15546961
- SNX2 (sorting nexin 2): ExTRI2; PMID 15546961
- SPAG1 (sperm associated antigen 1): ExTRI2; PMID 33739091
- SUGP2 (SURP and G-patch domain containing 2): ExTRI2; PMID 34168151
- VAV1 (vav guanine nucleotide exchange factor 1): ExTRI2; PMID 15546961
